Type: synthetic organic

Targets:
1. phosphatidylinositol-4,5-bisphosphate 3-kinase catalytic subunit alpha [PIK3CA] (inhibitor, inhibition; pIC50 5.0; human)
2. phosphatidylinositol-4,5-bisphosphate 3-kinase catalytic subunit beta [PIK3CB] (inhibitor, inhibition; pIC50 5.4; human)
3. phosphatidylinositol-4,5-bisphosphate 3-kinase catalytic subunit delta [PIK3CD] (inhibitor, inhibition, selective; pIC50 7.6; human)
4. phosphatidylinositol-4,5-bisphosphate 3-kinase catalytic subunit gamma [PIK3CG] (inhibitor, inhibition, selective; pIC50 7.6; human)

Ligand: tenalisib